MNXR111844: R08289

Reaction: Isophosphamide mustard + acrolein = Aldoifosfamide
Mass and charge balanced.
Compounds:
- Isophosphamide mustard (MNXM11920; chebi:80566), C4H11Cl2N2O2P, charge 0, SMILES O=P(O)(NCCCl)NCCCl
- acrolein (MNXM2345; chebi:15368), C3H4O, charge 0, SMILES C=CC=O
- Aldoifosfamide (MNXM4438; chebi:80563), C7H15Cl2N2O3P, charge 0, SMILES O=CCCOP(=O)(NCCCl)NCCCl

The same reaction in each source database:
- KEGG R08289: Aldoifosfamide <=> Isophosphoramide mustard + Acrolein
- ModelSEED rxn11817 (R08289): Aldoifosfamide = H+ + Propenal + Isophosphamide mustard
